One subsystem of Casini2022 - genome scale metabolic model (iMTD22IC) of Methanothermobacter thermautotrophicus Delta H (BioModels MODEL2211290001), a genome-scale metabolic model of Methanothermobacter thermautotrophicus str. Delta H: 2 reactions and 4 genes.

reaction | equation | compartment | EC | gene rule | PMID
Pfl: Pyruvate formate lyase | Coenzyme A, CoA-SH + Pyruvate => Acetyl-CoA + formate | cytosol | 2.3.1.54 | ISG35_01600 and (ISG35_01595 or ISG35_07595 or ISG35_05070) | -
Pfl: Pyruvate formate lyase w/ SAM (sum) | Coenzyme A, CoA-SH + Pyruvate + S-Adenosyl-L-methionine, SAM + reduced ferredoxin + Intracellular proton, H+_c <=> Acetyl-CoA + formate + L-Methionine + 5'-Deoxyadenosine, 5'-da + oxidized ferredoxin | cytosol | 2.3.1.54 | ISG35_01600 and (ISG35_01595 or ISG35_07595 or ISG35_05070) | -

Subsystem: Purine Biosynthesis, Pyruvate Metabolism